Organism: Corynebacterium efficiens (strain DSM 44549 / YS-314 / AJ 12310 / JCM 11189 / NBRC 100395)

Sub-pathway: dimethylallyl diphosphate from (2E)-4-hydroxy-3-methylbutenyl diphosphate
Step 1 of 1: 4-hydroxy-3-methylbut-2-enyl diphosphate reductase, gene ispH (CE1079), UniProt Q8FQP0, EC 1.17.7.4
  isopentenyl diphosphate + 2 oxidized [2Fe-2S]-[ferredoxin] + H2O = (2E)-4-hydroxy-3-methylbut-2-enyl diphosphate + 2 reduced [2Fe-2S]-[ferredoxin] + 2 H(+) [RHEA:24488]
  dimethylallyl diphosphate + 2 oxidized [2Fe-2S]-[ferredoxin] + H2O = (2E)-4-hydroxy-3-methylbut-2-enyl diphosphate + 2 reduced [2Fe-2S]-[ferredoxin] + 2 H(+) [RHEA:24825]
  Cofactors: [4Fe-4S] cluster
  Evidence for the pathway: by sequence model

Sub-pathway: dimethylallyl diphosphate from isopentenyl diphosphate
Step 1 of 1: Isopentenyl-diphosphate Delta-isomerase, gene idi (CE2207), UniProt Q8FND7, EC 5.3.3.2
  isopentenyl diphosphate = dimethylallyl diphosphate [RHEA:23284]
  Cofactors: Mg(2+), Mn(2+)
  Location: Cytoplasm
  Evidence for the pathway: by sequence model

Pathway: dimethylallyl diphosphate biosynthesis (isoprenoid biosynthesis) in Corynebacterium efficiens (strain DSM 44549 / YS-314 / AJ 12310 / JCM 11189 / NBRC 100395).
